An enzyme

Reaction
  Selective cleavage of -Arg98!Ile- bond in limulus proclotting enzyme to form active clotting enzyme

The enzyme described above: limulus clotting factor _overbar_B_
EC 3.4.21.85
Class: Hydrolases > Acting on peptide bonds (peptidases) > Serine endopeptidases

Comment
  From the hemocyte granules of the horseshoe crabs Limulus and Tachypleus. Factor B is activated by limulus clotting factor _overbar_C_. In peptidase family S1 (trypsin family)

Orthologs
  limulus clotting factor B (K22080)

History
  EC 3.4.21.85 created 1993

References
  Nakamura T et al. Purification and properties of intracellular clotting factor, factor B, from horseshoe crab (Tachypleus tridentatus) hemocytes. J Biochem 99:847-57 (1986) PMID:3519594
